1 alpha-hydroxyergocalciferol
Mus musculus, Comparative Toxicogenomics Database, MeSH C042533

1 alpha-hydroxyergocalciferol results in increased activity of protein:
- Vdr (PMID 17997857)
